Target: SP6
Organism: Homo sapiens
Identifier: Q3SY56
Protein name: Transcription factor Sp6

Regulation collected from pathway and interaction resources:
1. AR (Androgen receptor) regulates transcription of SP6 [HTRIdb; PMID 20610535]
2. FOXP3 (Forkhead box protein P3) regulates transcription of SP6 [HTRIdb; PMID 20554955]

Intercellular roles and location: intracellular